GMP biosynthesis in Campylobacter jejuni (strain RM1221)

Class: Purine metabolism

Sub-pathway: GMP from XMP (L-Gln route)
Step 1 of 1: GMP synthase [glutamine-hydrolyzing], gene guaA (CJE1385), UniProt Q5HTL3, EC 6.3.5.2
  XMP + L-glutamine + ATP + H2O = GMP + L-glutamate + AMP + diphosphate + 2 H(+) [RHEA:11680]
  Evidence for the pathway: by sequence model
